# (GlcA)1 (GlcN)2 (S)4
KEGG glycan G11220

[Properties]
Mass: 836.7
Composition: (GlcA)1 (GlcN)2 (S)4

[References]
Zaia J and Costello CE. Tandem mass spectrometry of sulfated heparin-like glycosaminoglycan oligosaccharides. Anal Chem 75:2445-55 (2003) PMID:12918989
